Network: NNK to DNA adducts
KEGG network element N01381, Homo sapiens
Type: Env factor

Definition
NNK -- (AKR1C2,CBR1,HSD11B1) >> (CYP2A6,CYP2A13) -> C19577 -> C19568 -> C20302 == DNA

Steps
(1) NNK (4-(N-Nitrosomethylamino)-1-(3-pyridyl)-1-butanone) is converted or moved to C19577 (1-(Methylnitrosoamino)-4-(3-pyridinyl)-1, 4-butanediol) by (AKR1C2,CBR1,HSD11B1), then (CYP2A6,CYP2A13).
(2) C19577 leads to C19568 (N-Nitrosomethanamine).
(3) C19568 leads to C20302 (Methyldiazonium ion).
(4) C20302 forms a complex with DNA.

Perturbants
C16453 (NNK)  4-(N-Nitrosomethylamino)-1-(3-pyridyl)-1-butanone

Metabolites
1-(Methylnitrosoamino)-4-(3-pyridinyl)-1,4-butanediol (C19577)
N-Nitrosomethanamine (C19568)
Methyldiazonium ion (C20302)
DNA (C00039)

Genes
AKR1C2; aldo-keto reductase family 1 member C2 (GeneID 1646)
CBR1; carbonyl reductase 1 (GeneID 873)
HSD11B1; hydroxysteroid 11-beta dehydrogenase 1 (GeneID 3290)
CYP2A6; cytochrome P450 family 2 subfamily A member 6 (GeneID 1548)
CYP2A13; cytochrome P450 family 2 subfamily A member 13 (GeneID 1553)

Network maps
DNA adduct formation (cancer) (nt06250)

Pathways
Chemical carcinogenesis - DNA adducts (hsa05204)

Diseases
Non-small cell lung cancer (H00014)
Small cell lung cancer (H00013)

References
Chiang HC et al. Metabolic effects of CYP2A6 and CYP2A13 on 4-(methylnitrosamino)-1-(3-pyridyl)-1-butanone (NNK)-induced gene mutation--a mammalian cell-based mutagenesis approach. Toxicol Appl Pharmacol 253:145-52 (2011) doi:10.1016/j.taap.2011.03.022
Bhat SH et al. A new liquid chromatography/mass spectrometry method for 4-(methylnitrosamino)-1-(3-pyridyl)-1-butanol (NNAL) in urine. Rapid Commun Mass Spectrom 25:115-21 (2011) doi:10.1002/rcm.4824
Maertens LA et al. Formation and distribution of NNK metabolites in an isolated perfused rat lung. Drug Metab Dispos 38:752-60 (2010) doi:10.1124/dmd.109.031492
